FBXL21P (Homo sapiens): relations recorded in Comparative Toxicogenomics Database
This database curates links between chemicals and genes. Its gene-to-gene pairs are inferred by rule, often only because both genes are linked to the same chemical, so the cited papers may not show a direct effect.

FBXL21P has its expression controlled by NOG [PMID 27188386]; PPARA [PMID 19710929].
FBXL21P is affected by 2,3,7,8-tetrachlorodibenzodioxine [PMID 20106945, 21632981]; CGP 52608 [PMID 28238834]; benzo[a]pyrene [PMID 27901495]; bis(2-ethylhexyl) phthalate [PMID 31163220]; cisplatin [PMID 27392435]; cyclosporin A [PMID 25562108, 27989131]; dimethyl sulfoxide [PMID 24834073]; dorsomorphin [PMID 27188386]; entinostat [PMID 26272509, 27188386]; fulvestrant [PMID 31601247]; paracetamol [PMID 22230336]; pirinixic acid [PMID 19710929]; quercetin [PMID 21632981]; trichostatin A [PMID 24935251]; urethane [PMID 28818685]; valproic acid [PMID 23179753, 24383497, 24935251, 25979313, 26272509, 27188386 and 2 more].
FBXL21P is in a complex with RORA.